Category: intracellular (part 4 of 5)
Organism: Homo sapiens
Source: OmniPath, locational category of intercellular communication

Members (17267):
PGAP4, PGAP6, PGBD1, PGBD2, PGBD3, PGBD5, PGC, PGCKA1, PGD, PGF, PGGHG, PGGT1B, PGK1, PGK2, PGLS, PGLYRP1, PGLYRP3, PGM1, PGM2, PGM2L1, PGM3, PGM5, PGP, PGPEP1, PGR, PGRMC1, PGRMC2, PGS1, PHACTR1, PHACTR2, PHACTR3, PHACTR4, PHAF1, PHAX, PHB1, PHB2, PHC1, PHC2, PHC3, PHETA1, PHETA2, PHEX, PHF1, PHF10, PHF11, PHF12, PHF13, PHF14, PHF19, PHF2
PHF20, PHF20L1, PHF21A, PHF21B, PHF23, PHF24, PHF3, PHF5A, PHF6, PHF7, PHF8, PHGDH, PHIP, PHKA1, PHKA2, PHKB, PHKG1, PHKG2, PHLDA1, PHLDA2, PHLDA3, PHLDB1, PHLDB2, PHLDB3, PHLPP1, PHLPP2, PHOSPHO1, PHOSPHO2, PHOX2A, PHOX2B, PHPT1, PHRF1, PHTF1, PHTF2, PHYH, PHYHD1, PHYHIP, PHYHIPL, PHYKPL, PI3, PI4K2A, PI4K2B, PI4KA, PI4KAP1, PI4KAP2, PI4KB, PIANP, PIAS1, PIAS2, PIAS3
PIAS4, PIBF1, PICALM, PICK1, PID1, PIDD1, PIERCE1, PIERCE2, PIEZO1, PIEZO2, PIF1, PIGA, PIGB, PIGBOS1, PIGC, PIGF, PIGG, PIGH, PIGK, PIGL, PIGM, PIGN, PIGO, PIGP, PIGQ, PIGR, PIGS, PIGT, PIGU, PIGV, PIGW, PIGX, PIGY, PIGZ, PIH1D1, PIH1D2, PIK3AP1, PIK3C2A, PIK3C2B, PIK3C2G, PIK3C3, PIK3CA, PIK3CB, PIK3CD, PIK3CG, PIK3IP1, PIK3R1, PIK3R2, PIK3R3, PIK3R4
PIK3R5, PIK3R6, PIKFYVE, PILRA, PILRB, PIM1, PIM2, PIM3, PIMREG, PIN1, PIN4, PINK1, PINX1, PIP, PIP4K2A, PIP4K2B, PIP4K2C, PIP4P1, PIP4P2, PIP5K1A, PIP5K1B, PIP5K1C, PIP5KL1, PIPOX, PIPSL, PIR, PISD, PITHD1, PITPNA, PITPNB, PITPNC1, PITPNM1, PITPNM2, PITPNM3, PITRM1, PITX1, PITX2, PITX3, PIWIL1, PIWIL2, PIWIL3, PIWIL4, PJA1, PJA2, PJVK, PKD1, PKD1L2, PKD2, PKD2L1, PKD2L2
PKDCC, PKDREJ, PKHD1, PKHD1L1, PKIA, PKIB, PKIG, PKLR, PKM, PKMYT1, PKN1, PKN2, PKN3, PKNOX1, PKNOX2, PKP1, PKP2, PKP3, PKP4, PLA1A, PLA2G10, PLA2G12A, PLA2G12B, PLA2G15, PLA2G1B, PLA2G2A, PLA2G2E, PLA2G2F, PLA2G3, PLA2G4A, PLA2G4B, PLA2G4C, PLA2G4D, PLA2G4E, PLA2G4F, PLA2G5, PLA2G6, PLA2G7, PLA2R1, PLAA, PLAAT1, PLAAT2, PLAAT3, PLAAT4, PLAAT5, PLAC8, PLAG1, PLAGL1, PLAGL2, PLAT
PLAU, PLAUR, PLB1, PLBD1, PLBD2, PLCB1, PLCB2, PLCB3, PLCB4, PLCD1, PLCD3, PLCD4, PLCE1, PLCG1, PLCG2, PLCH1, PLCH2, PLCL1, PLCL2, PLCXD1, PLCXD2, PLCXD3, PLCZ1, PLD1, PLD2, PLD3, PLD4, PLD6, PLEC, PLEK, PLEK2, PLEKHA1, PLEKHA2, PLEKHA3, PLEKHA4, PLEKHA5, PLEKHA6, PLEKHA7, PLEKHA8, PLEKHA8P1, PLEKHB1, PLEKHB2, PLEKHF1, PLEKHF2, PLEKHG1, PLEKHG2, PLEKHG3, PLEKHG4, PLEKHG4B, PLEKHG5
PLEKHG6, PLEKHG7, PLEKHH1, PLEKHH2, PLEKHH3, PLEKHJ1, PLEKHM1, PLEKHM2, PLEKHM3, PLEKHN1, PLEKHO1, PLEKHO2, PLEKHS1, PLG, PLGRKT, PLIN1, PLIN2, PLIN3, PLIN4, PLIN5, PLK1, PLK2, PLK3, PLK4, PLK5, PLLP, PLN, PLOD1, PLOD2, PLOD3, PLP1, PLP2, PLPBP, PLPP1, PLPP2, PLPP3, PLPP4, PLPP5, PLPP6, PLPP7, PLPPR1, PLPPR2, PLPPR3, PLPPR4, PLRG1, PLS1, PLS3, PLSCR1, PLSCR2, PLSCR3
PLSCR4, PLTP, PLVAP, PLXDC1, PLXDC2, PLXNA1, PLXNA2, PLXNA3, PLXNA4, PLXNB1, PLXNB2, PLXNC1, PLXND1, PM20D1, PM20D2, PMAIP1, PMCH, PMEL, PMEPA1, PMF1, PMFBP1, PML, PMM1, PMM2, PMP2, PMPCA, PMPCB, PMS1, PMS2, PMS2CL, PMS2P1, PMS2P2, PMS2P3, PMS2P5, PMVK, PNCK, PNISR, PNKD, PNKP, PNLDC1, PNLIPRP2, PNMA1, PNMA2, PNMA3, PNMA5, PNMA6A, PNMA8A, PNMA8B, PNMT, PNN
PNO1, PNOC, PNP, PNPLA1, PNPLA2, PNPLA3, PNPLA4, PNPLA5, PNPLA6, PNPLA7, PNPLA8, PNPO, PNPT1, PNRC1, PNRC2, POC1A, POC1B, POC5, PODN, PODXL, PODXL2, POF1B, POFUT1, POFUT2, POGK, POGLUT1, POGLUT2, POGLUT3, POGZ, POLA1, POLA2, POLB, POLD1, POLD2, POLD3, POLD4, POLDIP2, POLDIP3, POLE, POLE2, POLE3, POLE4, POLG, POLG2, POLGARF, POLH, POLI, POLK, POLL, POLM
POLN, POLQ, POLR1A, POLR1B, POLR1C, POLR1D, POLR1E, POLR1F, POLR1G, POLR1H, POLR2A, POLR2B, POLR2C, POLR2D, POLR2E, POLR2F, POLR2G, POLR2H, POLR2I, POLR2J, POLR2J2, POLR2J3, POLR2K, POLR2L, POLR2M, POLR3A, POLR3B, POLR3C, POLR3D, POLR3E, POLR3F, POLR3G, POLR3GL, POLR3H, POLR3K, POLRMT, POM121, POM121B, POM121C, POM121L1P, POM121L2, POMC, POMGNT1, POMGNT2, POMK, POMP, POMT1, POMT2, POMZP3, PON1
PON2, PON3, POP1, POP4, POP5, POP7, POPDC1, POPDC3, POR, PORCN, POSTN, POT1, POTEB, POTEB3, POTEC, POTED, POTEE, POTEF, POTEH, POTEI, POTEJ, POTEKP, POU1F1, POU2AF1, POU2AF2, POU2AF3, POU2F1, POU2F2, POU2F3, POU3F1, POU3F2, POU3F3, POU3F4, POU4F1, POU4F2, POU4F3, POU5F1, POU5F1B, POU5F2, POU6F1, POU6F2, PP2D1, PPA1, PPA2, PPAN, PPARA, PPARD, PPARG, PPARGC1A, PPARGC1B
PPAT, PPBP, PPCDC, PPCS, PPDPF, PPEF1, PPEF2, PPFIA1, PPFIA2, PPFIA3, PPFIA4, PPFIBP1, PPFIBP2, PPHLN1, PPIA, PPIAL4A, PPIAL4C, PPIAL4D, PPIAL4E, PPIAL4F, PPIAL4G, PPIAL4H, PPIB, PPIC, PPID, PPIE, PPIF, PPIG, PPIH, PPIL1, PPIL2, PPIL3, PPIL4, PPIL6, PPIP5K1, PPIP5K2, PPL, PPM1A, PPM1B, PPM1D, PPM1E, PPM1F, PPM1G, PPM1H, PPM1J, PPM1K, PPM1L, PPM1M, PPM1N, PPME1
PPOX, PPP1CA, PPP1CB, PPP1CC, PPP1R10, PPP1R11, PPP1R12A, PPP1R12B, PPP1R12C, PPP1R13B, PPP1R13L, PPP1R14A, PPP1R14B, PPP1R14C, PPP1R14D, PPP1R15A, PPP1R15B, PPP1R16A, PPP1R16B, PPP1R17, PPP1R18, PPP1R1A, PPP1R1B, PPP1R1C, PPP1R2, PPP1R21, PPP1R26, PPP1R27, PPP1R2B, PPP1R2C, PPP1R2P1, PPP1R35, PPP1R37, PPP1R3A, PPP1R3B, PPP1R3C, PPP1R3D, PPP1R3E, PPP1R3F, PPP1R3G, PPP1R42, PPP1R7, PPP1R8, PPP1R9A, PPP1R9B, PPP2CA, PPP2CB, PPP2R1A, PPP2R1B, PPP2R2A
PPP2R2B, PPP2R2C, PPP2R2D, PPP2R3A, PPP2R3B, PPP2R3C, PPP2R5A, PPP2R5B, PPP2R5C, PPP2R5D, PPP2R5E, PPP3CA, PPP3CB, PPP3CC, PPP3R1, PPP3R2, PPP4C, PPP4R1, PPP4R2, PPP4R3A, PPP4R3B, PPP4R3C, PPP4R4, PPP5C, PPP6C, PPP6R1, PPP6R2, PPP6R3, PPRC1, PPT1, PPT2, PPTC7, PPWD1, PPY, PQBP1, PRAC1, PRAC2, PRAF2, PRAG1, PRAM1, PRAME, PRAMEF1, PRAMEF10, PRAMEF11, PRAMEF12, PRAMEF13, PRAMEF14, PRAMEF15, PRAMEF17, PRAMEF18
PRAMEF19, PRAMEF2, PRAMEF20, PRAMEF22, PRAMEF25, PRAMEF26, PRAMEF27, PRAMEF33, PRAMEF4, PRAMEF5, PRAMEF6, PRAMEF7, PRAMEF8, PRAP1, PRB1, PRC1, PRCC, PRCD, PRCP, PRDM1, PRDM10, PRDM11, PRDM12, PRDM13, PRDM14, PRDM15, PRDM16, PRDM2, PRDM4, PRDM5, PRDM6, PRDM7, PRDM8, PRDM9, PRDX1, PRDX2, PRDX3, PRDX4, PRDX5, PRDX6, PREB, PRELID1, PRELID2, PRELID3A, PRELID3B, PRELP, PREP, PREPL, PREX1, PREX2
PRF1, PRG2, PRG3, PRICKLE1, PRICKLE2, PRICKLE3, PRICKLE4, PRIM1, PRIM2, PRIMA1, PRIMPOL, PRKAA1, PRKAA2, PRKAB1, PRKAB2, PRKACA, PRKACB, PRKACG, PRKAG1, PRKAG2, PRKAG3, PRKAR1A, PRKAR1B, PRKAR2A, PRKAR2B, PRKCA, PRKCB, PRKCD, PRKCE, PRKCG, PRKCH, PRKCI, PRKCQ, PRKCSH, PRKCZ, PRKD1, PRKD2, PRKD3, PRKDC, PRKG1, PRKG2, PRKN, PRKRA, PRKRIP1, PRKX, PRKY, PRL, PRLH, PRLR, PRM1
PRM2, PRM3, PRMT1, PRMT2, PRMT3, PRMT5, PRMT6, PRMT7, PRMT8, PRMT9, PRND, PRNP, PROB1, PROC, PROCA1, PROCR, PRODH, PRODH2, PROK1, PROM1, PROM2, PROP1, PRORP, PROS1, PROSER1, PROSER2, PROSER3, PROX1, PROX2, PROZ, PRP4K, PRPF18, PRPF19, PRPF3, PRPF31, PRPF38A, PRPF38B, PRPF39, PRPF4, PRPF40A, PRPF40B, PRPF6, PRPF8, PRPH, PRPH2, PRPS1, PRPS1L1, PRPS2, PRPSAP1, PRPSAP2
PRR11, PRR12, PRR13, PRR14, PRR14L, PRR15, PRR16, PRR19, PRR20A, PRR20B, PRR20C, PRR20D, PRR20E, PRR22, PRR23B, PRR3, PRR30, PRR32, PRR35, PRR36, PRR5, PRR5L, PRR7, PRRC1, PRRC2A, PRRC2B, PRRC2C, PRRG1, PRRG2, PRRG4, PRRT1, PRRT2, PRRT3, PRRT4, PRRX1, PRRX2, PRSS12, PRSS16, PRSS2, PRSS21, PRSS22, PRSS23, PRSS3, PRSS33, PRSS36, PRSS37, PRSS41, PRSS42P, PRSS50, PRSS53
PRSS55, PRSS56, PRSS57, PRSS58, PRSS8, PRTFDC1, PRTG, PRTN3, PRUNE1, PRUNE2, PRX, PRXL2A, PRXL2B, PRXL2C, PSAP, PSAPL1, PSAT1, PSCA, PSD, PSD2, PSD3, PSD4, PSEN1, PSEN2, PSENEN, PSG11, PSG9, PSIP1, PSKH1, PSKH2, PSMA1, PSMA2, PSMA3, PSMA4, PSMA5, PSMA6, PSMA7, PSMA8, PSMB1, PSMB10, PSMB11, PSMB2, PSMB3, PSMB4, PSMB5, PSMB6, PSMB7, PSMB8, PSMB9, PSMC1
PSMC2, PSMC3, PSMC3IP, PSMC4, PSMC5, PSMC6, PSMD1, PSMD10, PSMD11, PSMD12, PSMD13, PSMD14, PSMD2, PSMD3, PSMD4, PSMD5, PSMD6, PSMD7, PSMD8, PSMD9, PSME1, PSME2, PSME3, PSME3IP1, PSME4, PSMF1, PSMG1, PSMG2, PSMG3, PSMG4, PSPC1, PSPH, PSRC1, PSTPIP1, PSTPIP2, PTAFR, PTAR1, PTBP1, PTBP2, PTBP3, PTCD1, PTCD2, PTCD3, PTCH1, PTCH2, PTCHD3, PTCRA, PTDSS1, PTDSS2, PTEN
PTER, PTF1A, PTGDR2, PTGDS, PTGER3, PTGER4, PTGES, PTGES2, PTGES3, PTGES3L, PTGFR, PTGFRN, PTGIR, PTGIS, PTGR1, PTGR2, PTGR3, PTGS1, PTGS2, PTH, PTH1R, PTHLH, PTK2, PTK2B, PTK6, PTK7, PTMA, PTMS, PTN, PTOV1, PTP4A1, PTP4A2, PTP4A3, PTPA, PTPDC1, PTPMT1, PTPN1, PTPN11, PTPN12, PTPN13, PTPN14, PTPN18, PTPN2, PTPN20, PTPN21, PTPN22, PTPN23, PTPN3, PTPN4, PTPN5
PTPN6, PTPN7, PTPN9, PTPRA, PTPRB, PTPRC, PTPRD, PTPRE, PTPRF, PTPRG, PTPRH, PTPRJ, PTPRK, PTPRM, PTPRN, PTPRN2, PTPRO, PTPRQ, PTPRR, PTPRS, PTPRT, PTPRZ1, PTRH1, PTRH2, PTRHD1, PTS, PTTG1, PTTG1IP, PTTG2, PTTG3P, PTX3, PUDP, PUF60, PUM1, PUM2, PUM3, PURA, PURB, PURG, PUS1, PUS10, PUS3, PUS7, PUS7L, PUSL1, PVALB, PVALEF, PVR, PVRIG, PWP1
PWP2, PWWP2A, PWWP2B, PWWP3A, PWWP3B, PXDC1, PXDN, PXDNL, PXK, PXMP2, PXMP4, PXN, PXT1, PXYLP1, PYCARD, PYCR1, PYCR2, PYCR3, PYDC1, PYDC2, PYDC5, PYGB, PYGL, PYGM, PYGO1, PYGO2, PYHIN1, PYM1, PYROXD1, PYROXD2, PYURF, QARS1, QDPR, QKI, QNG1, QPCT, QPCTL, QPRT, QRFPR, QRICH1, QRICH2, QRSL1, QSER1, QSOX1, QSOX2, QTRT1, QTRT2, R3HCC1, R3HCC1L, R3HDM1
R3HDM2, R3HDM4, RAB10, RAB11A, RAB11B, RAB11FIP1, RAB11FIP2, RAB11FIP3, RAB11FIP4, RAB11FIP5, RAB12, RAB13, RAB14, RAB15, RAB17, RAB18, RAB19, RAB1A, RAB1B, RAB1C, RAB20, RAB21, RAB22A, RAB23, RAB24, RAB25, RAB26, RAB27A, RAB27B, RAB28, RAB29, RAB2A, RAB2B, RAB30, RAB31, RAB32, RAB33A, RAB33B, RAB34, RAB35, RAB36, RAB37, RAB38, RAB39A, RAB39B, RAB3A, RAB3B, RAB3C, RAB3D, RAB3GAP1
RAB3GAP2, RAB3IL1, RAB3IP, RAB40A, RAB40AL, RAB40B, RAB40C, RAB41, RAB43, RAB44, RAB4A, RAB4B, RAB5A, RAB5B, RAB5C, RAB5IF, RAB6A, RAB6B, RAB6C, RAB6D, RAB7A, RAB7B, RAB8A, RAB8B, RAB9A, RAB9B, RABAC1, RABEP1, RABEP2, RABEPK, RABGAP1, RABGAP1L, RABGEF1, RABGGTA, RABGGTB, RABIF, RABL2A, RABL2B, RABL3, RABL6, RAC1, RAC2, RAC3, RACGAP1, RACK1, RAD1, RAD17, RAD18, RAD21, RAD21L1
RAD23A, RAD23B, RAD50, RAD51, RAD51AP1, RAD51AP2, RAD51B, RAD51C, RAD51D, RAD52, RAD54B, RAD54L, RAD54L2, RAD9A, RAD9B, RADIL, RADX, RAE1, RAET1E, RAET1G, RAET1L, RAF1, RAG1, RAG2, RAI1, RAI14, RAI2, RALA, RALB, RALBP1, RALGAPA1, RALGAPA2, RALGAPB, RALGDS, RALGPS1, RALGPS2, RALY, RALYL, RAMAC, RAMACL, RAMP1, RAMP2, RAMP3, RAN, RANBP1, RANBP10, RANBP17, RANBP2, RANBP3, RANBP3L
RANBP6, RANBP9, RANGAP1, RANGRF, RAP1A, RAP1B, RAP1BL, RAP1GAP, RAP1GAP2, RAP1GDS1, RAP2A, RAP2B, RAP2C, RAPGEF1, RAPGEF2, RAPGEF3, RAPGEF4, RAPGEF5, RAPGEF6, RAPGEFL1, RAPH1, RAPSN, RARA, RARB, RARG, RARRES2, RARS1, RARS2, RASA1, RASA2, RASA3, RASA4, RASA4B, RASAL1, RASAL2, RASAL3, RASD1, RASD2, RASEF, RASGEF1A, RASGEF1B, RASGEF1C, RASGRF1, RASGRF2, RASGRP1, RASGRP2, RASGRP3, RASGRP4, RASIP1, RASL10A
RASL10B, RASL11A, RASL11B, RASL12, RASSF1, RASSF10, RASSF2, RASSF3, RASSF4, RASSF5, RASSF6, RASSF7, RASSF8, RASSF9, RAVER1, RAVER2, RAX, RAX2, RB1, RB1CC1, RBAK, RBBP4, RBBP5, RBBP6, RBBP7, RBBP8, RBBP8NL, RBBP9, RBCK1, RBFA, RBFOX1, RBFOX2, RBFOX3, RBIS, RBKS, RBL1, RBL2, RBM10, RBM11, RBM12, RBM12B, RBM14, RBM15, RBM15B, RBM17, RBM18, RBM19, RBM20, RBM22, RBM23
RBM24, RBM25, RBM26, RBM27, RBM28, RBM3, RBM33, RBM34, RBM38, RBM39, RBM4, RBM41, RBM42, RBM43, RBM44, RBM45, RBM46, RBM47, RBM48, RBM4B, RBM5, RBM6, RBM7, RBM8A, RBMS1, RBMS2, RBMS3, RBMX, RBMX2, RBMXL1, RBMXL2, RBMXL3, RBMY1A1, RBMY1B, RBMY1C, RBMY1D, RBMY1E, RBMY1F, RBP1, RBP2, RBP4, RBP5, RBP7, RBPJ, RBPJL, RBPMS, RBPMS2, RBSN, RBX1, RC3H1
RC3H2, RCAN1, RCAN2, RCAN3, RCBTB1, RCBTB2, RCC1, RCC1L, RCC2, RCCD1, RCE1, RCHY1, RCL1, RCN1, RCN2, RCN3, RCOR1, RCOR2, RCOR3, RCSD1, RCVRN, RD3, RDH10, RDH11, RDH12, RDH13, RDH14, RDH16, RDH5, RDH8, RDM1, RDX, REC114, REC8, RECQL, RECQL4, RECQL5, REDIC1, REEP1, REEP2, REEP3, REEP4, REEP5, REEP6, REG3A, REG3G, REG4, REL, RELA, RELB
RELCH, RELL1, RELL2, RELN, RELT, REM1, REM2, REN, RENBP, REP15, REPIN1, REPS1, REPS2, RER1, RERE, RERG, RESF1, RESP18, REST, RET, RETN, RETREG1, RETREG2, RETREG3, RETSAT, REV1, REV3L, REX1BD, REXO1, REXO1L1P, REXO2, REXO4, REXO5, RFC1, RFC2, RFC3, RFC4, RFC5, RFESD, RFFL, RFK, RFLNA, RFLNB, RFNG, RFPL1, RFPL2, RFPL3, RFPL4A, RFPL4AL1, RFPL4B
RFT1, RFTN1, RFTN2, RFWD3, RFX1, RFX2, RFX3, RFX4, RFX5, RFX6, RFX7, RFX8, RFXANK, RFXAP, RGCC, RGL1, RGL2, RGL3, RGL4, RGMA, RGMB, RGN, RGP1, RGPD1, RGPD2, RGPD3, RGPD4, RGPD6, RGPD8, RGS1, RGS10, RGS11, RGS12, RGS13, RGS14, RGS16, RGS17, RGS18, RGS19, RGS2, RGS20, RGS22, RGS3, RGS4, RGS5, RGS6, RGS7, RGS7BP, RGS8, RGS9
RGS9BP, RGSL1, RHBDD1, RHBDD2, RHBDD3, RHBDF1, RHBDF2, RHBDL1, RHBG, RHCG, RHEB, RHEBL1, RHNO1, RHO, RHOA, RHOB, RHOBTB1, RHOBTB2, RHOBTB3, RHOC, RHOD, RHOF, RHOG, RHOH, RHOJ, RHOQ, RHOT1, RHOT2, RHOU, RHOV, RHOXF1, RHOXF2, RHOXF2B, RHPN1, RHPN2, RIBC1, RIBC2, RIC1, RIC3, RIC8A, RIC8B, RICTOR, RIDA, RIF1, RIGI, RILP, RILPL1, RILPL2, RIMBP2, RIMBP3
RIMBP3B, RIMBP3C, RIMKLA, RIMKLB, RIMOC1, RIMS1, RIMS2, RIMS3, RIMS4, RIN1, RIN2, RIN3, RING1, RINL, RINT1, RIOK1, RIOK2, RIOK3, RIOX1, RIOX2, RIPK1, RIPK2, RIPK3, RIPK4, RIPOR1, RIPOR2, RIPOR3, RIPPLY1, RIPPLY2, RIPPLY3, RIT1, RIT2, RITA1, RLBP1, RLF, RLIM, RLN2, RMC1, RMDN1, RMDN2, RMDN3, RMI1, RMI2, RMND1, RMND5A, RMND5B, RNASE1, RNASE2, RNASE3, RNASE6
RNASE7, RNASEH1, RNASEH2A, RNASEH2B, RNASEH2C, RNASEK, RNASEL, RNASET2, RND1, RND2, RND3, RNF10, RNF103, RNF11, RNF111, RNF112, RNF113A, RNF113B, RNF114, RNF115, RNF121, RNF122, RNF123, RNF125, RNF126, RNF128, RNF13, RNF130, RNF133, RNF135, RNF138, RNF139, RNF14, RNF141, RNF144A, RNF144B, RNF145, RNF146, RNF148, RNF149, RNF150, RNF151, RNF152, RNF157, RNF166, RNF167, RNF168, RNF169, RNF17, RNF170
RNF175, RNF180, RNF181, RNF182, RNF183, RNF185, RNF186, RNF187, RNF19A, RNF19B, RNF2, RNF20, RNF207, RNF208, RNF212, RNF212B, RNF213, RNF214, RNF215, RNF216, RNF217, RNF220, RNF222, RNF24, RNF25, RNF26, RNF31, RNF32, RNF32-DT, RNF34, RNF38, RNF39, RNF4, RNF40, RNF41, RNF43, RNF44, RNF5, RNF6, RNF7, RNF8, RNFT1, RNFT2, RNGTT, RNH1, RNMT, RNPC3, RNPEP, RNPEPL1, RNPS1
RO60, ROBO1, ROBO2, ROBO3, ROCK1, ROCK2, ROGDI, ROM1, ROMO1, ROPN1, ROPN1B, ROPN1L, ROR1, ROR2, RORA, RORB, RORC, ROS1, RP1, RP1L1, RP2, RP9, RPA1, RPA2, RPA3, RPA4, RPAIN, RPAP1, RPAP2, RPAP3, RPE, RPE65, RPEL1, RPF1, RPF2, RPGR, RPGRIP1, RPGRIP1L, RPH3A, RPH3AL, RPIA, RPL10, RPL10A, RPL10L, RPL11, RPL12, RPL13, RPL13A, RPL13AP3, RPL14
RPL15, RPL17, RPL18, RPL18A, RPL19, RPL21, RPL22, RPL22L1, RPL23, RPL23A, RPL24, RPL26, RPL26L1, RPL27, RPL27A, RPL28, RPL29, RPL3, RPL30, RPL31, RPL32, RPL34, RPL35, RPL35A, RPL36, RPL36A, RPL36AL, RPL37, RPL37A, RPL37AP8, RPL38, RPL39, RPL39L, RPL39P5, RPL3L, RPL4, RPL41, RPL5, RPL6, RPL7, RPL7A, RPL7L1, RPL8, RPL9P8, RPLP0, RPLP0P6, RPLP1, RPLP2, RPN1, RPN2
RPP14, RPP21, RPP25, RPP25L, RPP30, RPP38, RPP40, RPRD1A, RPRD1B, RPRD2, RPRM, RPS10, RPS10P5, RPS11, RPS12, RPS13, RPS14, RPS15, RPS15A, RPS16, RPS17, RPS18, RPS19, RPS19BP1, RPS2, RPS20, RPS21, RPS23, RPS24, RPS25, RPS26, RPS26P11, RPS27, RPS27A, RPS27L, RPS28, RPS29, RPS3, RPS3A, RPS4X, RPS4Y1, RPS4Y2, RPS5, RPS6, RPS6KA1, RPS6KA2, RPS6KA3, RPS6KA4, RPS6KA5, RPS6KA6
RPS6KB1, RPS6KB2, RPS6KC1, RPS6KL1, RPS7, RPS8, RPS9, RPSA, RPSA2, RPTN, RPTOR, RPUSD1, RPUSD2, RPUSD3, RPUSD4, RRAD, RRAGA, RRAGB, RRAGC, RRAGD, RRAS, RRAS2, RRBP1, RREB1, RRM1, RRM2, RRM2B, RRN3, RRN3P2, RRP1, RRP12, RRP15, RRP1B, RRP36, RRP7A, RRP7BP, RRP8, RRP9, RRS1, RSAD1, RSAD2, RSBN1, RSBN1L, RSC1A1, RSF1, RSKR, RSL1D1, RSL24D1, RSPH1, RSPH10B
RSPH10B2, RSPH14, RSPH3, RSPH4A, RSPH6A, RSPH9, RSPO1, RSPO4, RSPRY1, RSRC1, RSRC2, RSRP1, RSU1, RTBDN, RTCA, RTCB, RTEL1, RTF1, RTF2, RTKN, RTKN2, RTL1, RTL10, RTL3, RTL4, RTL6, RTL8A, RTL9, RTN1, RTN2, RTN3, RTN4, RTN4IP1, RTN4R, RTN4RL1, RTN4RL2, RTP3, RTP4, RTP5, RTRAF, RTTN, RUBCN, RUBCNL, RUFY1, RUFY2, RUFY3, RUFY4, RUNDC3A, RUNDC3B, RUNX1
RUNX1T1, RUNX2, RUNX3, RUSC1, RUSC1-AS1, RUSC2, RUSF1, RUVBL1, RUVBL2, RWDD1, RWDD2A, RWDD2B, RWDD3, RWDD4, RXRA, RXRB, RXRG, RXYLT1, RYBP, RYK, RYR1, RYR2, RYR3, S100A1, S100A10, S100A11, S100A12, S100A13, S100A14, S100A16, S100A2, S100A3, S100A4, S100A5, S100A6, S100A7, S100A7A, S100A7L2, S100A8, S100A9, S100B, S100G, S100P, S100PBP, S100Z, S1PR1, S1PR2, S1PR3, S1PR4, S1PR5
SAA1, SAAL1, SAC3D1, SACM1L, SACS, SAE1, SAFB, SAFB2, SAG, SAGE1, SAGE2P, SALL1, SALL2, SALL3, SALL4, SAMD1, SAMD11, SAMD12, SAMD13, SAMD14, SAMD3, SAMD4A, SAMD4B, SAMD5, SAMD7, SAMD8, SAMD9, SAMD9L, SAMHD1, SAMM50, SAMSN1, SAMTOR, SANBR, SAP130, SAP18, SAP25, SAP30, SAP30BP, SAP30L, SAPCD1, SAPCD2, SAR1A, SAR1B, SARAF, SARDH, SARG, SARM1, SARNP, SARS1, SARS2
SART1, SART3, SASH1, SASH3, SASS6, SAT1, SAT2, SATB1, SATB2, SAV1, SAXO1, SAXO2, SAXO4, SAXO5, SAYSD1, SBDS, SBF1, SBF2, SBK1, SBK2, SBK3, SBNO1, SBNO2, SBSN, SBSPON, SC5D, SCAF1, SCAF11, SCAF4, SCAF8, SCAI, SCAMP1, SCAMP2, SCAMP3, SCAMP4, SCAMP5, SCAND1, SCAND2P, SCAND3, SCAP, SCAPER, SCARA3, SCARB1, SCARB2, SCARF1, SCARF2, SCART1, SCCPDH, SCD, SCD5
SCEL, SCFD1, SCFD2, SCG2, SCG3, SCG5, SCGB1A1, SCGB2A1, SCGB2A2, SCGB3A2, SCGN, SCHIP1, SCIMP, SCIN, SCLT1, SCLY, SCMH1, SCML1, SCML2, SCML4, SCN10A, SCN11A, SCN1A, SCN1B, SCN2A, SCN2B, SCN3A, SCN3B, SCN4A, SCN5A, SCN7A, SCN8A, SCNM1, SCNN1A, SCNN1B, SCNN1D, SCNN1G, SCO1, SCO2, SCOC, SCP2, SCP2D1, SCPEP1, SCRG1, SCRIB, SCRN1, SCRN2, SCRN3, SCRT1, SCRT2
SCT, SCTR, SCX, SCYGR1, SCYGR10, SCYGR2, SCYGR3, SCYGR4, SCYGR5, SCYGR6, SCYGR7, SCYGR8, SCYGR9, SCYL1, SCYL2, SCYL3, SDAD1, SDC1, SDC2, SDC3, SDC4, SDCBP, SDCBP2, SDCCAG8, SDE2, SDF2, SDF2L1, SDF4, SDHA, SDHAF1, SDHAF2, SDHAF3, SDHAF4, SDHB, SDHC, SDHD, SDK1, SDK2, SDR16C5, SDR39U1, SDR42E1, SDR9C7, SDS, SDSL, SEBOX, SEC11A, SEC11B, SEC11C, SEC13, SEC14L1
SEC14L2, SEC14L3, SEC14L4, SEC14L5, SEC14L6, SEC16A, SEC16B, SEC22A, SEC22B, SEC22C, SEC23A, SEC23B, SEC23IP, SEC24A, SEC24B, SEC24C, SEC24D, SEC31A, SEC31B, SEC61A1, SEC61A2, SEC61B, SEC61G, SEC62, SEC63, SECISBP2, SECISBP2L, SECTM1, SEH1L, SEL1L, SEL1L2, SEL1L3, SELE, SELENBP1, SELENOF, SELENOH, SELENOI, SELENOK, SELENOM, SELENON, SELENOO, SELENOP, SELENOS, SELENOT, SELENOV, SELENOW, SELL, SELP, SELPLG, SEM1
SEMA3A, SEMA3B, SEMA3C, SEMA3E, SEMA4A, SEMA4B, SEMA4C, SEMA4D, SEMA4F, SEMA5A, SEMA5B, SEMA6A, SEMA6D, SEMA7A, SEMG1, SEMG2, SENP1, SENP2, SENP3, SENP5, SENP6, SENP7, SENP8, SEPHS1, SEPHS2, SEPSECS, SEPTIN1, SEPTIN10, SEPTIN11, SEPTIN12, SEPTIN14, SEPTIN2, SEPTIN3, SEPTIN4, SEPTIN5, SEPTIN6, SEPTIN7, SEPTIN8, SEPTIN9, SERAC1, SERBP1, SERF1A, SERF2, SERGEF, SERHL, SERHL2, SERINC1, SERINC3, SERINC5, SERP1
SERP2, SERPINA1, SERPINA10, SERPINA12, SERPINA2, SERPINA3, SERPINA4, SERPINA5, SERPINA9, SERPINB1, SERPINB10, SERPINB11, SERPINB12, SERPINB13, SERPINB2, SERPINB3, SERPINB4, SERPINB5, SERPINB6, SERPINB7, SERPINB8, SERPINB9, SERPINC1, SERPIND1, SERPINE1, SERPINE2, SERPINF1, SERPINF2, SERPING1, SERPINH1, SERPINI1, SERTAD1, SERTAD2, SERTAD3, SERTAD4, SERTM1, SESN1, SESN2, SESN3, SESTD1, SET, SETBP1, SETD1A, SETD1B, SETD2, SETD3, SETD4, SETD5, SETD6, SETD7
SETD9, SETDB1, SETDB2, SETMAR, SETSIP, SETX, SEZ6, SEZ6L, SEZ6L2, SF1, SF3A1, SF3A2, SF3A3, SF3B1, SF3B2, SF3B3, SF3B4, SF3B5, SF3B6, SFI1, SFMBT1, SFMBT2, SFN, SFPQ, SFR1, SFRP1, SFRP2, SFRP4, SFRP5, SFSWAP, SFT2D1, SFT2D2, SFT2D3, SFTA2, SFTA3, SFTPA1, SFTPA2, SFTPB, SFTPC, SFTPD, SFXN1, SFXN2, SFXN3, SFXN4, SFXN5, SGCA, SGCB, SGCD, SGCE, SGCG
SGCZ, SGF29, SGIP1, SGK1, SGK2, SGK3, SGMS1, SGMS2, SGO1, SGO2, SGPL1, SGPP1, SGPP2, SGSH, SGSM1, SGSM2, SGSM3, SGTA, SGTB, SH2B1, SH2B2, SH2B3, SH2D1A, SH2D1B, SH2D2A, SH2D3A, SH2D3C, SH2D4A, SH2D4B, SH2D5, SH2D6, SH2D7, SH3BGR, SH3BGRL, SH3BGRL2, SH3BGRL3, SH3BP1, SH3BP2, SH3BP4, SH3BP5, SH3BP5L, SH3D19, SH3D21, SH3GL1, SH3GL2, SH3GL3, SH3GLB1, SH3GLB2, SH3KBP1, SH3PXD2A
SH3PXD2B, SH3RF1, SH3RF2, SH3RF3, SH3TC1, SH3TC2, SH3YL1, SHANK1, SHANK2, SHANK3, SHARPIN, SHB, SHC1, SHC2, SHC3, SHC4, SHCBP1, SHCBP1L, SHD, SHE, SHFL, SHH, SHISA2, SHISA3, SHISA5, SHISA6, SHISAL1, SHKBP1, SHLD1, SHLD2, SHLD3, SHMT1, SHMT2, SHOC1, SHOC2, SHOX, SHOX2, SHPK, SHPRH, SHQ1, SHROOM1, SHROOM2, SHROOM3, SHROOM4, SHTN1, SI, SIAE, SIAH1, SIAH2, SIAH3
SIDT1, SIDT2, SIGIRR, SIGLEC1, SIGLEC10, SIGLEC14, SIGLEC5, SIGLEC6, SIGLEC9, SIGMAR1, SIK1, SIK2, SIK3, SIKE1, SIL1, SIM1, SIM2, SIMC1, SIN3A, SIN3B, SINHCAF, SIPA1, SIPA1L1, SIPA1L2, SIPA1L3, SIRPA, SIRPB1, SIRPG, SIRT1, SIRT2, SIRT3, SIRT4, SIRT5, SIRT6, SIRT7, SIVA1, SIX1, SIX2, SIX3, SIX4, SIX5, SIX6, SIX6OS1, SKA1, SKA2, SKA3, SKAP1, SKAP2, SKI, SKIC2
SKIC3, SKIC8, SKIDA1, SKIL, SKOR1, SKOR2, SKP1, SKP2, SLA, SLA2, SLAIN1, SLAIN2, SLAMF1, SLAMF6, SLAMF7, SLAMF8, SLBP, SLC10A3, SLC10A7, SLC11A1, SLC11A2, SLC12A1, SLC12A2, SLC12A3, SLC12A4, SLC12A5, SLC12A6, SLC12A7, SLC12A8, SLC12A9, SLC13A3, SLC13A5, SLC14A1, SLC14A2, SLC15A1, SLC15A2, SLC15A3, SLC15A4, SLC16A1, SLC16A10, SLC16A11, SLC16A12, SLC16A13, SLC16A2, SLC16A3, SLC16A4, SLC16A6, SLC16A7, SLC16A8, SLC16A9
SLC17A3, SLC17A5, SLC17A6, SLC17A7, SLC17A8, SLC17A9, SLC18A1, SLC18A2, SLC18A3, SLC18B1, SLC19A1, SLC19A2, SLC19A3, SLC1A1, SLC1A2, SLC1A3, SLC1A4, SLC1A5, SLC1A6, SLC20A1, SLC20A2, SLC22A13, SLC22A14, SLC22A16, SLC22A17, SLC22A23, SLC22A3, SLC22A4, SLC22A5, SLC22A7, SLC23A1, SLC23A2, SLC23A3, SLC24A1, SLC24A4, SLC24A5, SLC25A1, SLC25A10, SLC25A11, SLC25A12, SLC25A13, SLC25A14, SLC25A15, SLC25A16, SLC25A17, SLC25A18, SLC25A19, SLC25A2, SLC25A20, SLC25A21
SLC25A22, SLC25A23, SLC25A24, SLC25A25, SLC25A26, SLC25A27, SLC25A28, SLC25A29, SLC25A3, SLC25A30, SLC25A31, SLC25A32, SLC25A33, SLC25A34, SLC25A35, SLC25A36, SLC25A37, SLC25A38, SLC25A39, SLC25A4, SLC25A40, SLC25A41, SLC25A42, SLC25A43, SLC25A44, SLC25A45, SLC25A46, SLC25A47, SLC25A48, SLC25A5, SLC25A51, SLC25A52, SLC25A53, SLC25A6, SLC26A1, SLC26A11, SLC26A2, SLC26A5, SLC26A6, SLC26A7, SLC26A9, SLC27A1, SLC27A2, SLC27A3, SLC27A4, SLC27A5, SLC27A6, SLC28A1, SLC28A2, SLC28A3
SLC29A1, SLC29A2, SLC29A3, SLC2A1, SLC2A10, SLC2A11, SLC2A12, SLC2A13, SLC2A14, SLC2A2, SLC2A3, SLC2A4, SLC2A4RG, SLC2A5, SLC2A6, SLC2A8, SLC30A1, SLC30A10, SLC30A2, SLC30A3, SLC30A4, SLC30A5, SLC30A6, SLC30A7, SLC30A8, SLC30A9, SLC31A1, SLC31A2, SLC32A1, SLC33A1, SLC34A1, SLC34A2, SLC34A3, SLC35A1, SLC35A2, SLC35A3, SLC35A4, SLC35A5, SLC35B1, SLC35B2, SLC35B3, SLC35B4, SLC35C1, SLC35C2, SLC35D1, SLC35D2, SLC35D3, SLC35E1, SLC35E2A, SLC35E2B
SLC35E3, SLC35E4, SLC35F1, SLC35F2, SLC35F6, SLC35G1, SLC35G2, SLC36A1, SLC36A2, SLC36A3, SLC36A4, SLC37A1, SLC37A2, SLC37A3, SLC37A4, SLC38A10, SLC38A2, SLC38A3, SLC38A5, SLC38A6, SLC38A7, SLC38A8, SLC38A9, SLC39A1, SLC39A10, SLC39A11, SLC39A12, SLC39A13, SLC39A14, SLC39A2, SLC39A3, SLC39A4, SLC39A5, SLC39A6, SLC39A7, SLC39A8, SLC39A9, SLC3A1, SLC3A2, SLC40A1, SLC41A1, SLC41A3, SLC43A1, SLC43A3, SLC44A1, SLC44A2, SLC44A5, SLC45A2, SLC46A1, SLC46A2
SLC46A3, SLC47A1, SLC48A1, SLC49A4, SLC4A1, SLC4A10, SLC4A1AP, SLC4A2, SLC4A3, SLC4A4, SLC4A7, SLC4A8, SLC50A1, SLC51A, SLC51B, SLC52A1, SLC52A2, SLC52A3, SLC5A1, SLC5A11, SLC5A12, SLC5A3, SLC5A5, SLC5A7, SLC5A8, SLC66A1, SLC66A1LP, SLC66A2, SLC67A1, SLC6A12, SLC6A13, SLC6A15, SLC6A17, SLC6A19, SLC6A2, SLC6A20, SLC6A3, SLC6A4, SLC6A5, SLC6A6, SLC6A9, SLC7A10, SLC7A11, SLC7A13, SLC7A14, SLC7A5, SLC7A6, SLC7A6OS, SLC7A7, SLC7A8
SLC8A1, SLC8A2, SLC8A3, SLC8B1, SLC9A1, SLC9A2, SLC9A3, SLC9A4, SLC9A5, SLC9A6, SLC9A7, SLC9A8, SLC9A9, SLC9B2, SLC9C1, SLCO1B1, SLCO1B3, SLCO1B3-SLCO1B7, SLCO2A1, SLCO3A1, SLCO4C1, SLF1, SLF2, SLFN11, SLFN12, SLFN13, SLFN14, SLFN5, SLFNL1, SLIRP, SLIRP-OT1, SLIT1, SLIT2, SLIT3, SLITRK1, SLITRK3, SLITRK4, SLITRK5, SLK, SLMAP, SLN, SLPI, SLTM, SLU7, SLX1B, SLX4, SLX4IP, SLX9, SMAD1, SMAD2
SMAD3, SMAD4, SMAD5, SMAD6, SMAD7, SMAD9, SMAGP, SMAP, SMAP1, SMAP2, SMARCA1, SMARCA2, SMARCA4, SMARCA5, SMARCAD1, SMARCAL1, SMARCB1, SMARCC1, SMARCC2, SMARCD1, SMARCD2, SMARCD3, SMARCE1, SMC1A, SMC1B, SMC2, SMC3, SMC4, SMC5, SMC6, SMCHD1, SMCP, SMCR8, SMDT1, SMG1, SMG5, SMG6, SMG7, SMG8, SMG9, SMIM10L1, SMIM12, SMIM13, SMIM14, SMIM17, SMIM20, SMIM22, SMIM26, SMIM3, SMIM30
SMIM45, SMIM5, SMIM8, SMN1, SMNDC1, SMO, SMOX, SMPD1, SMPD2, SMPD3, SMPD4, SMPDL3A, SMPDL3B, SMPX, SMS, SMTN, SMTNL1, SMTNL2, SMU1, SMUG1, SMURF1, SMURF2, SMYD1, SMYD2, SMYD3, SMYD4, SMYD5, SNAI1, SNAI2, SNAI3, SNAP23, SNAP25, SNAP29, SNAP47, SNAP91, SNAPC1, SNAPC2, SNAPC3, SNAPC4, SNAPC5, SNAPIN, SNCA, SNCAIP, SNCB, SNCG, SND1, SNED1, SNF8, SNHG28, SNIP1
SNN, SNORC, SNPH, SNRK, SNRNP200, SNRNP25, SNRNP27, SNRNP35, SNRNP40, SNRNP48, SNRNP70, SNRPA, SNRPA1, SNRPB, SNRPB2, SNRPC, SNRPD1, SNRPD2, SNRPD3, SNRPE, SNRPF, SNRPG, SNRPGP15, SNRPN, SNTA1, SNTB1, SNTB2, SNTG1, SNTG2, SNU13, SNUPN, SNURF, SNURFL, SNW1, SNX1, SNX10, SNX11, SNX12, SNX13, SNX14, SNX15, SNX16, SNX17, SNX18, SNX19, SNX2, SNX20, SNX21, SNX22, SNX24
SNX25, SNX27, SNX29, SNX3, SNX30, SNX31, SNX32, SNX33, SNX4, SNX5, SNX6, SNX7, SNX8, SNX9, SOAT1, SOAT2, SOBP, SOCS1, SOCS2, SOCS3, SOCS4, SOCS5, SOCS6, SOCS7, SOD1, SOD2, SOD3, SOHLH1, SOHLH2, SON, SORBS1, SORBS2, SORBS3, SORCS1, SORCS2, SORCS3, SORD, SORL1, SORT1, SOS1, SOS2, SOST, SOWAHA, SOWAHC, SOX1, SOX10, SOX11, SOX12, SOX13, SOX14
SOX15, SOX17, SOX18, SOX2, SOX21, SOX3, SOX30, SOX4, SOX5, SOX6, SOX7, SOX8, SOX9, SP1, SP100, SP110, SP140, SP140L, SP2, SP3, SP4, SP5, SP6, SP7, SP8, SP9, SPA17, SPAAR, SPACA1, SPACA3, SPACA4, SPACA5B, SPACA6, SPACA7, SPACA9, SPACDR, SPAG1, SPAG16, SPAG17, SPAG4, SPAG5, SPAG6, SPAG7, SPAG8, SPAG9, SPAM1, SPANXA1, SPANXB1, SPANXC, SPANXD
SPANXN2, SPANXN3, SPANXN4, SPARC, SPARCL1, SPART, SPAST, SPATA1, SPATA12, SPATA13, SPATA16, SPATA17, SPATA18, SPATA19, SPATA2, SPATA20, SPATA21, SPATA22, SPATA24, SPATA2L, SPATA3, SPATA31A3, SPATA31A7, SPATA31F1, SPATA31G1, SPATA31H1, SPATA32, SPATA33, SPATA4, SPATA46, SPATA6, SPATA6L, SPATA7, SPATA8, SPATC1, SPATC1L, SPATS1, SPATS2, SPATS2L, SPC24, SPC25, SPCS1, SPCS2, SPCS3, SPDEF, SPDL1, SPDYA, SPDYC, SPDYE2, SPDYE4
SPECC1, SPECC1L, SPEF1, SPEF2, SPEG, SPEM1, SPEM3, SPEN, SPESP1, SPG11, SPG21, SPG7, SPHK1, SPHK2, SPHKAP, SPI1, SPIB, SPIC, SPICE1, SPIDR, SPIN1, SPIN2A, SPIN2B, SPIN3, SPIN4, SPINDOC, SPINK1, SPINK2, SPINK4, SPINK5, SPINT1, SPINT2, SPIRE1, SPIRE2, SPMAP2, SPMIP10, SPMIP11, SPMIP4, SPMIP5, SPMIP6, SPMIP8, SPMIP9, SPN, SPNS1, SPNS2, SPNS3, SPO11, SPO16, SPOCD1, SPOCK1
SPOCK3, SPON1, SPON2, SPOP, SPOPL, SPOUT1, SPP1, SPP2, SPPL2A, SPPL2B, SPPL2C, SPPL3, SPR, SPRED1, SPRED2, SPRED3, SPRING1, SPRN, SPRR1A, SPRR1B, SPRR2A, SPRR2B, SPRR2D, SPRR2E, SPRR2F, SPRR2G, SPRR3, SPRR4, SPRTN, SPRY1, SPRY2, SPRY3, SPRY4, SPRYD3, SPRYD4, SPRYD7, SPSB1, SPSB2, SPSB3, SPSB4, SPTA1, SPTAN1, SPTB, SPTBN1, SPTBN2, SPTBN4, SPTBN5, SPTLC1, SPTLC2, SPTLC3